Mlc1 (MGI:MGI:2157910)
Organism: Mus musculus
Type: Gene Ontology causal activity model

Annotated activities:
- Mlc1 has protein binding; input Hepacam [PMID 21419380]